Organism: Homo sapiens
Location: Secreted
General function: Involved in defense response
Specific function: Has antimicrobial activity against Gram-negative bacteria, and to a lesser extent also against Gram-positive bacteria and fungi. Protects blood cells against infection with HIV-1 (in vitro). Inhibits corticotropin (ACTH)-stimulated corticosterone production
Domains: Defensin_1 (PF00323), Defensin_propep (PF00879)

Associated metabolites
Corticosterone

Gene Ontology
Component: extracellular region; extracellular space; extracellular region part
Process: response to stimulus; response to stress; defense response

References
PMID 16959974, PMID 2501794, PMID 8469233, PMID 2843187, PMID 2500436, PMID 15616305, PMID 15620707, PMID 17088326

Protein: Neutrophil defensin 4 (gene DEFA4, UniProt P12838, HMDBP10804, locus 8p23); also called Defensin, alpha 4, HNP-4, HP-4